MNXR137351: Sterol esterase TGL1

Reaction: acyl-acid (MNXM3895) + ergosterol (MNXM741449) = ergosteryl ester (MNXM5739) + H2O (WATER)
Not balanced or not checked.
Compounds:
- acyl-acid (MNXM3895; seedM:cpd16863)
- ergosterol (MNXM741449; chebi:16933), C28H44O, charge 0, SMILES CC(C)[C@@H](C)/C=C/[C@@H](C)[C@H]1CC[C@H]2C3=CC=C4C[C@@H](O)CC[C@]4(C)[C@H]3CC[C@]12C
- ergosteryl ester (MNXM5739; chebi:52320), C29H43O2*, charge 0, SMILES [*]C(=O)O[C@H]1CC[C@@]2(C)C(=CC=C3[C@@H]4CC[C@H]([C@H](C)/C=C/[C@H](C)C(C)C)[C@@]4(C)CC[C@@H]32)C1
- H2O (WATER; mnx:WATER), H2O, charge 0, SMILES [H]O[H]

The same reaction in each source database:
- ModelSEED rxn13094 (Sterol esterase TGL1; TGL1): H2O + ergosterol-ester = H+ + Ergosterol + acyl-acid
